MNXR160805: Phosphatidylinositol-4-phosphate 5-phosphatase (16:1(9Z)/20:5(5Z,8Z,11Z,14Z,17Z))

Reaction: 1-Phosphatidyl-1D-myo-inositol 4,5-bisphosphate(16:1(9Z)/20:5(5Z,8Z,11Z,14Z,17Z)) (MNXM1093653) + H2O (WATER) = 1-Phosphatidyl-1D-myo-inositol 4-phosphate(16:1(9Z)/20:5(5Z,8Z,11Z,14Z,17Z)) (MNXM1093671) + phosphate (MNXM9)
Not balanced or not checked.

The same reaction in each source database:
- BiGG PIP5P_HDE_EPA_c (Phosphatidylinositol-4-phosphate 5-phosphatase (16:1(9Z)/20:5(5Z,8Z,11Z,14Z,17Z))): Phosphate + 1-Phosphatidyl-1D-myo-inositol 4-phosphate(16:1(9Z)/20:5(5Z,8Z,11Z,14Z,17Z)) = H2O H2O + 1-Phosphatidyl-1D-myo-inositol 4,5-bisphosphate(16:1(9Z)/20:5(5Z,8Z,11Z,14Z,17Z))
